Pathway figure: Tomato SlAN11 regulates flavonoid biosynthesis and seed dormancy by interaction with bHLH proteins but not with MYB proteins
Paper: Tomato SlAN11 regulates flavonoid biosynthesis and seed dormancy by interaction with bHLH proteins but not with MYB proteins. Yongfeng Gao, et al. Hortic Res. 2018;5:27. PMC5981465, F1

Caption: . First, chalcone synthase (CHS) catalyzes the condensation of one molecule of 4-coumaroyl-CoA with three molecules of malonyl-CoA. The later steps in this pathway are catalyzed by a series of enzymes, leading to the production of three main types of final products: flavonols (including quercetin, kaempferol, and myricetin); anthocyanins; and proanthocyanidins (PAs). CHS chalcone synthase, CHI chalcone isomerase, F3H flavanone 3-hydroxylase, F3’H flavonoid 3’-hydroxylase, DFR dihydroflavanol 4-reductase, FLS flavonol synthase, LDOX leucoanthocyanidin dioxygenase, BAN anthocyanidin reductase, TT19 glutathione-S-transferase, TT12 multidrug and toxic efflux transporter, AHA10 H+ ATPase
